Negative Feedback Phosphorylation of GG Subunit Ste18 and the Ste5 Scaffold Synergistically Regulates MAPK Activation in Yeast
Negative Feedback Phosphorylation of Gγ Subunit Ste18 and the Ste5 Scaffold Synergistically Regulates MAPK Activation in Yeast. Shilpa Choudhury, et al. Cell Rep. 2018 May 1;23(5):1504-1515. PMC5987779, F1

To facilitate clarity, a contemporary model of the pheromone pathway is shown here, which is inferred from prior studies described in the text. The mating pathway of Saccharomyces cerevisae is triggered in response to pheromone-dependent activation of the G-protein-coupled receptor, Ste2, and subsequent recruitment of Ste5 to the plasma membrane (PM), mediated by Ste5PM and Ste5PH domains as well as the Ste5RING domain that binds directly to free Gβ/Ste4. Under resting conditions, Ste5/PM association and MAPK activation is disfavored due to hyper-phosphorylation at positions surrounding Ste5PM (sites marked as sticks), auto-inhibition of the Ste5PH domain through a competitive interaction with Ste5VWA, and the lack of free Gβ/Ste4 that is sequestered by GDP-bound Gα/Gpa1. Pathway activation is also inhibited by the Ste5FBD, which allosterically activates Fus3 to promote phosphorylation of Ste5T287 and three other phosphosites proximal to Ste5FBD and Ste5RING (P-lollipops). Upon pheromone stimulation, cascade activation of MAP kinases relies on PM recruitment and stable association of Ste5 that is concomitant with several state changes, including (but not limited to): (1) upregulated expression of the phosphatase Ptc1, which competes with Fus3 for binding to Ste5FBD and promotes Ste5 de-phosphorylation; (2) a large conformational change in Ste5 accompanied by de-inhibition of Ste5VWA; and (3) MAPK cascade activation of Fus3 and Kss1. For simplicity, interactions involving proteins such as Ste20, Far1, Cdc42, Cdc24, and many more involved in shmoo formation are not shown. Central components of the model discussed extensively here as a framework for this work include the Ste5FBD and phosphoregulatory control by Fus3 and Ptc1, captured in part by , , and ; conformational dynamics and PM association of Ste5, captured in part by and ; and the role of Gβγ/Ste5RING as an essential feature for Ste5/PM association, captured in part by . Additional, but not all, contributions have been cited in the Introduction, Discussion, and .

Automatic matches of the figure's words to Homo sapiens gene names (unchecked): CGA, STK24, OPN1MW, OPN1MW2, OPN1MW3, MTG1, ITM2B, PTCH1, CCDC6, FUS, APP, SUCLA2
